Arabinose operon regulatory protein (araC, b0064, UniProt P0A9E0)

Organism: Escherichia coli K-12 MG1655
General function: transcription, DNA-templated
Specific function: This protein controls the expression of at least six genes that are involved in the transport and catabolism of L-arabinose. It regulates initiation of transcription of the araBAD operon and it also controls its own synthesis. The L-arabinose operon displays both positive and negative regulation through AraC.

Gene Ontology
Function: arabinose catabolic process; cytoplasm; sequence-specific DNA binding; sequence-specific DNA binding transcription factor activity; transcription, DNA-templated